Oxygen-independent coproporphyrinogen-III oxidase-like protein yggW (yggW, PA0386)

Organism: Pseudomonas aeruginosa PAO1
General function: Involved in coproporphyrinogen oxidase activity

Pathways:
Porphyrin and chlorophyll metabolism (pae00860)

Metabolites:
5'-Deoxyadenosine; Carbon dioxide; Coproporphyrin III; L-Methionine; Protoporphyrinogen IX; S-Adenosylmethionine

Gene Ontology:
Component: cell part; cytoplasm; intracellular part
Function: binding; catalytic activity; coproporphyrinogen oxidase activity; iron-sulfur cluster binding; metal cluster binding; oxidoreductase activity; oxidoreductase activity, acting on the CH-CH group of donors; oxidoreductase activity, acting on the CH-CH group of donors, oxygen as acceptor
Process: metabolic process; nitrogen compound metabolic process; oxidation reduction; porphyrin biosynthetic process; porphyrin metabolic process; tetrapyrrole metabolic process